LCL2 (SGD:S000004094)
GO-CAM causal activity model. Organism: Saccharomyces cerevisiae S288C.

Annotated activities:
- LCL2 acts in ERAD pathway [high throughput genetic interaction phenotypic: PMID 19325107]
- LCL2 has no recorded molecular function [no data found: GO_REF:0000015]
Other statements:
- LCL2 (located in fungal-type vacuole) [high throughput direct assay: PMID 26928762]